Pathway figure: Utilizing the Hippo pathway as a therapeutic target for combating endocrine-resistant breast cancer
Paper: Utilizing the Hippo pathway as a therapeutic target for combating endocrine-resistant breast cancer. Jing Chen, et al. Cancer Cell Int. 2021;21:306. PMC8194146, F7
Candidate Homo sapiens genes, from OCR of the figure and alias matching: MIR591, MIR520B, MST1, MIR372, SOX2

Caption: Illustration of miRNAs in regulation of the Hippo pathway. MiRNAs dysregulate the Hippo pathway by inhibiting LATS and phosphorylation of YAP, or directly upregulating YAP and TAZ. MiR-520b, miR-372, miR-31, miR-93, miR-135b and miR-515-5p are tumor promotors with the dysregulation of the Hippo pathway. On the contrary, miR-199a-3p, miR-591, miR-18a, miR-506, miR-424, miR-146b, miR-574-5p, miR-205, miR-125a-5p, miR-1297 and miR-326 are tumor suppressors with the activation of the Hippo pathways
